Fatty acid biosynthesis in Rattus norvegicus (Rat)

Class: Lipid metabolism

Member: 3-oxoacyl-[acyl-carrier-protein] reductase, gene Cbr4, UniProt Q7TS56, EC 1.1.1.100, 1.6.5.10
  a 3-oxoacyl-[ACP] + NADPH + H(+) => a (3R)-hydroxyacyl-[ACP] + NADP(+) [RHEA:17397]
  a quinone + NADPH + H(+) => a quinol + NADP(+) [RHEA:46164]
  Location: Mitochondrion matrix
  Evidence for the pathway: by similarity
Member: Very long chain fatty acid elongase 6, gene Elovl6, UniProt Q920L6, EC 2.3.1.199
  a very-long-chain acyl-CoA + malonyl-CoA + H(+) => a very-long-chain 3-oxoacyl-CoA + CO2 + CoA [RHEA:32727] PMID:12005057, PMID:20228221
  hexadecanoyl-CoA + malonyl-CoA + H(+) => 3-oxooctadecanoyl-CoA + CO2 + CoA [RHEA:35315] PMID:20228221
  (9Z)-hexadecenoyl-CoA + malonyl-CoA + H(+) => 3-oxo-(11Z)-octadecenoyl-CoA + CO2 + CoA [RHEA:39675]
  dodecanoyl-CoA + malonyl-CoA + H(+) => 3-oxotetradecanoyl-CoA + CO2 + CoA [RHEA:60140]
  tetradecanoyl-CoA + malonyl-CoA + H(+) => 3-oxohexadecanoyl-CoA + CO2 + CoA [RHEA:39167]
  (9Z)-octadecenoyl-CoA + malonyl-CoA + H(+) => 3-oxo-(11Z)-eicosenoyl-CoA + CO2 + CoA [RHEA:36511]
  (9Z,12Z)-octadecadienoyl-CoA + malonyl-CoA + H(+) => (11Z,14Z)-3-oxoicosa-11,14-dienoyl-CoA + CO2 + CoA [RHEA:36503]
  (9Z,12Z,15Z)-octadecatrienoyl-CoA + malonyl-CoA + H(+) => (11Z,14Z,17Z)-3-oxoeicosatrienoyl-CoA + CO2 + CoA [RHEA:36523]
  Regulation: The reaction is stimulated by the presence of HSD17B12, the enzyme catalyzing the second step of the elongation cycle.
  Location: Endoplasmic reticulum membrane; Multi-pass membrane protein
  Evidence for the pathway: experimental (PMID:20228221)
Member: Very long chain fatty acid elongase 7, gene Elovl7, UniProt D4ADY9, EC 2.3.1.199
  a very-long-chain acyl-CoA + malonyl-CoA + H(+) => a very-long-chain 3-oxoacyl-CoA + CO2 + CoA [RHEA:32727]
  eicosanoyl-CoA + malonyl-CoA + H(+) => 3-oxodocosanoyl-CoA + CO2 + CoA [RHEA:35327]
  (5Z,8Z,11Z,14Z)-eicosatetraenoyl-CoA + malonyl-CoA + H(+) => (7Z,10Z,13Z,16Z)-3-oxodocosatetraenoyl-CoA + CO2 + CoA [RHEA:36475]
  (6Z,9Z,12Z)-octadecatrienoyl-CoA + malonyl-CoA + H(+) => 3-oxo-(8Z,11Z,14Z)-eicosatrienoyl-CoA + CO2 + CoA [RHEA:35379]
  (9Z,12Z)-octadecadienoyl-CoA + malonyl-CoA + H(+) => (11Z,14Z)-3-oxoicosa-11,14-dienoyl-CoA + CO2 + CoA [RHEA:36503]
  (9Z)-octadecenoyl-CoA + malonyl-CoA + H(+) => 3-oxo-(11Z)-eicosenoyl-CoA + CO2 + CoA [RHEA:36511]
  octadecanoyl-CoA + malonyl-CoA + H(+) => 3-oxoeicosanoyl-CoA + CO2 + CoA [RHEA:35319]
  hexadecanoyl-CoA + malonyl-CoA + H(+) => 3-oxooctadecanoyl-CoA + CO2 + CoA [RHEA:35315]
  (9Z,12Z,15Z)-octadecatrienoyl-CoA + malonyl-CoA + H(+) => (11Z,14Z,17Z)-3-oxoeicosatrienoyl-CoA + CO2 + CoA [RHEA:36523]
  Location: Endoplasmic reticulum membrane; Multi-pass membrane protein
  Evidence for the pathway: by sequence model
Member: Fatty acid synthase, gene Fasn, UniProt P12785, EC 2.3.1.85, 2.3.1.38, 2.3.1.39, 2.3.1.41, 1.1.1.100, 4.2.1.59, 1.3.1.39, 3.1.2.14
  acetyl-CoA + n malonyl-CoA + 2n NADPH + 2n H(+) = a long-chain fatty acid + (n+1) CoA + n CO2 + 2n NADP(+). PMID:15715522, PMID:8250834, PMID:8756713
  holo-[ACP] + acetyl-CoA => acetyl-[ACP] + CoA [RHEA:41788] PMID:18096506, PMID:8250834, PMID:8756713
  holo-[ACP] + malonyl-CoA => malonyl-[ACP] + CoA [RHEA:41792] PMID:8250834
  a fatty acyl-[ACP] + malonyl-[ACP] + H(+) => a 3-oxoacyl-[ACP] + holo-[ACP] + CO2 [RHEA:22836] PMID:15715522, PMID:8250834, PMID:8756713
  a 3-oxoacyl-[ACP] + NADPH + H(+) => a (3R)-hydroxyacyl-[ACP] + NADP(+) [RHEA:17397] PMID:15715522, PMID:8250834, PMID:8756713
  a (3R)-hydroxyacyl-[ACP] => a (2E)-enoyl-[ACP] + H2O [RHEA:13097] PMID:18096506, PMID:8250834, PMID:8756713
  a (2E)-enoyl-[ACP] + NADPH + H(+) => a 2,3-saturated acyl-[ACP] + NADP(+) [RHEA:22564] PMID:15715522, PMID:8250834, PMID:8756713
  hexadecanoyl-[ACP] + H2O => hexadecanoate + holo-[ACP] + H(+) [RHEA:41932] PMID:15715522, PMID:8250834, PMID:8756713
  acetyl-[ACP] + malonyl-[ACP] + H(+) => 3-oxobutanoyl-[ACP] + holo-[ACP] + CO2 [RHEA:41800] PMID:8250834
  3-oxobutanoyl-[ACP] + NADPH + H(+) => (3R)-hydroxybutanoyl-[ACP] + NADP(+) [RHEA:41804] PMID:8250834
  (3R)-hydroxybutanoyl-[ACP] => (2E)-butenoyl-[ACP] + H2O [RHEA:41808] PMID:18096506, PMID:8250834
  (2E)-butenoyl-[ACP] + NADPH + H(+) => butanoyl-[ACP] + NADP(+) [RHEA:41812] PMID:8250834
  butanoyl-[ACP] + malonyl-[ACP] + H(+) => 3-oxohexanoyl-[ACP] + holo-[ACP] + CO2 [RHEA:41820]
  3-oxohexanoyl-[ACP] + NADPH + H(+) => (3R)-hydroxyhexanoyl-[ACP] + NADP(+) [RHEA:41824]
  (3R)-hydroxyhexanoyl-[ACP] => (2E)-hexenoyl-[ACP] + H2O [RHEA:41828] PMID:18096506
  (2E)-hexenoyl-[ACP] + NADPH + H(+) => hexanoyl-[ACP] + NADP(+) [RHEA:41832]
  hexanoyl-[ACP] + malonyl-[ACP] + H(+) => 3-oxooctanoyl-[ACP] + holo-[ACP] + CO2 [RHEA:41836]
  3-oxooctanoyl-[ACP] + NADPH + H(+) => (3R)-hydroxyoctanoyl-[ACP] + NADP(+) [RHEA:41840]
  (3R)-hydroxyoctanoyl-[ACP] => (2E)-octenoyl-[ACP] + H2O [RHEA:41844] PMID:18096506
  (2E)-octenoyl-[ACP] + NADPH + H(+) => octanoyl-[ACP] + NADP(+) [RHEA:41848]
  octanoyl-[ACP] + malonyl-[ACP] + H(+) => 3-oxodecanoyl-[ACP] + holo-[ACP] + CO2 [RHEA:41852]
  3-oxodecanoyl-[ACP] + NADPH + H(+) => (3R)-hydroxydecanoyl-[ACP] + NADP(+) [RHEA:41856]
  (3R)-hydroxydecanoyl-[ACP] => (2E)-decenoyl-[ACP] + H2O [RHEA:41860]
  (2E)-decenoyl-[ACP] + NADPH + H(+) => decanoyl-[ACP] + NADP(+) [RHEA:41864]
  decanoyl-[ACP] + malonyl-[ACP] + H(+) => 3-oxododecanoyl-[ACP] + holo-[ACP] + CO2 [RHEA:41868]
  3-oxododecanoyl-[ACP] + NADPH + H(+) => (3R)-hydroxydodecanoyl-[ACP] + NADP(+) [RHEA:41872]
  (3R)-hydroxydodecanoyl-[ACP] => (2E)-dodecenoyl-[ACP] + H2O [RHEA:41876]
  (2E)-dodecenoyl-[ACP] + NADPH + H(+) => dodecanoyl-[ACP] + NADP(+) [RHEA:41880]
  dodecanoyl-[ACP] + malonyl-[ACP] + H(+) => 3-oxotetradecanoyl-[ACP] + holo-[ACP] + CO2 [RHEA:41884]
  3-oxotetradecanoyl-[ACP] + NADPH + H(+) => (3R)-hydroxytetradecanoyl-[ACP] + NADP(+) [RHEA:41888]
  (3R)-hydroxytetradecanoyl-[ACP] => (2E)-tetradecenoyl-[ACP] + H2O [RHEA:41892]
  (2E)-tetradecenoyl-[ACP] + NADPH + H(+) => tetradecanoyl-[ACP] + NADP(+) [RHEA:41896]
  tetradecanoyl-[ACP] + malonyl-[ACP] + H(+) => 3-oxohexadecanoyl-[ACP] + holo-[ACP] + CO2 [RHEA:41900]
  3-oxohexadecanoyl-[ACP] + NADPH + H(+) => (3R)-hydroxyhexadecanoyl-[ACP] + NADP(+) [RHEA:41904]
  (3R)-hydroxyhexadecanoyl-[ACP] => (2E)-hexadecenoyl-[ACP] + H2O [RHEA:41908]
  (2E)-hexadecenoyl-[ACP] + NADPH + H(+) => hexadecanoyl-[ACP] + NADP(+) [RHEA:41912]
  hexadecanoyl-[ACP] + malonyl-[ACP] + H(+) => 3-oxooctadecanoyl-[ACP] + holo-[ACP] + CO2 [RHEA:41916]
  3-oxooctadecanoyl-[ACP] + NADPH + H(+) => (3R)-hydroxyoctadecanoyl-[ACP] + NADP(+) [RHEA:41920]
  (3R)-hydroxyoctadecanoyl-[ACP] => (2E)-octadecenoyl-[ACP] + H2O [RHEA:41924]
  (2E)-octadecenoyl-[ACP] + NADPH + H(+) => octadecanoyl-[ACP] + NADP(+) [RHEA:41928]
  tetradecanoyl-[ACP] + H2O => tetradecanoate + holo-[ACP] + H(+) [RHEA:30123]
  octadecanoyl-[ACP] + H2O => octadecanoate + holo-[ACP] + H(+) [RHEA:63204]
  Regulation: Cerulenin, a potent non-competitive pharmacological inhibitor of FAS, binds covalently to the active site of the condensing enzyme region, inactivating a key enzyme step in fatty acid synthesis (PubMed:16969344). Another inhibitor, though less efficient, is C75, a member of the alpha-methylene-gamma-butyrolactone chemical class, also proposed as an antitumour and anti-obesity agent (PubMed:15715522).
  Location: Cytoplasm. Melanosome
  Function: Fatty acid synthetase is a multifunctional enzyme that catalyzes the de novo biosynthesis of long-chain saturated fatty acids starting from acetyl-CoA and malonyl-CoA in the presence of NADPH. This multifunctional protein contains 7 catalytic activities and a site for the binding of the prosthetic group 4'-phosphopantetheine of the acyl carrier protein ([ACP]) domain.
  Evidence for the pathway: experimental (PMID:15715522, PMID:8250834, PMID:8756713)
Member: Very-long-chain 3-oxoacyl-CoA reductase, gene Hsd17b12, UniProt Q6P7R8, EC 1.1.1.330, 1.1.1.62
  a very-long-chain (3R)-3-hydroxyacyl-CoA + NADP(+) = a very-long-chain 3-oxoacyl-CoA + NADPH + H(+) [RHEA:48680]
  17beta-estradiol + NAD(+) = estrone + NADH + H(+) [RHEA:24612]
  17beta-estradiol + NADP(+) = estrone + NADPH + H(+) [RHEA:24616]
  3-oxooctadecanoyl-CoA + NADPH + H(+) = (3R)-hydroxyoctadecanoyl-CoA + NADP(+) [RHEA:39151]
  (7Z,10Z,13Z,16Z)-3-oxodocosatetraenoyl-CoA + NADPH + H(+) = (3R)-hydroxy-(7Z,10Z,13Z,16Z)-docosatetraenoyl-CoA + NADP(+) [RHEA:39323]
  3-oxo-(7Z,10Z,13Z,16Z,19Z)-docosapentaenoyl-CoA + NADPH + H(+) = (3R)-hydroxy-(7Z,10Z,13Z,16Z,19Z)-docosapentaenoyl-CoA + NADP(+) [RHEA:39459]
  3-oxo-(8Z,11Z,14Z)-eicosatrienoyl-CoA + NADPH + H(+) = (3R)-hydroxy-(8Z,11Z,14Z)-eicosatrienoyl-CoA + NADP(+) [RHEA:39311]
  Location: Endoplasmic reticulum membrane; Multi-pass membrane protein
  Function: Catalyzes the second of the four reactions of the long-chain fatty acids elongation cycle. This endoplasmic reticulum-bound enzymatic process, allows the addition of two carbons to the chain of long- and very long-chain fatty acids/VLCFAs per cycle. This enzyme has a 3-ketoacyl-CoA reductase activity, reducing 3-ketoacyl-CoA to 3-hydroxyacyl-CoA, within each cycle of fatty acid elongation. Thereby, it may participate in the production of VLCFAs of different chain lengths that are involved in multiple biological processes as precursors of membrane lipids and lipid mediators. May also catalyze the transformation of estrone (E1) into estradiol (E2) and play a role in estrogen formation.
  Evidence for the pathway: by similarity
Member: (3R)-3-hydroxyacyl-CoA dehydrogenase, gene Hsd17b8, UniProt Q6MGB5, EC 1.1.1.n12, 1.1.1.62, 1.1.1.239
  a (3R)-3-hydroxyacyl-CoA + NAD(+) => a 3-oxoacyl-CoA + NADH + H(+) [RHEA:32711]
  17beta-estradiol + NAD(+) <=> estrone + NADH + H(+) [RHEA:24612]
  testosterone + NAD(+) => androst-4-ene-3,17-dione + NADH + H(+) [RHEA:14929]
  17beta-hydroxy-5alpha-androstan-3-one + NAD(+) => 5alpha-androstan-3,17-dione + NADH + H(+) [RHEA:41992]
  Location: Mitochondrion matrix
  Evidence for the pathway: by similarity
Member: Peroxisomal trans-2-enoyl-CoA reductase, gene Pecr, UniProt Q9WVK3, EC 1.3.1.38
  a (2E)-enoyl-CoA + NADPH + H(+) => a 2,3-saturated acyl-CoA + NADP(+) [RHEA:33763]
  (2E)-hexenoyl-CoA + NADPH + H(+) => hexanoyl-CoA + NADP(+) [RHEA:44956]
  (2E)-octenoyl-CoA + NADPH + H(+) => octanoyl-CoA + NADP(+) [RHEA:44952]
  (2E)-decenoyl-CoA + NADPH + H(+) => decanoyl-CoA + NADP(+) [RHEA:44960]
  (2E)-dodecenoyl-CoA + NADPH + H(+) => dodecanoyl-CoA + NADP(+) [RHEA:44964]
  (2E)-tetradecenoyl-CoA + NADPH + H(+) => tetradecanoyl-CoA + NADP(+) [RHEA:44968]
  Location: Peroxisome
  Function: Participates in chain elongation of fatty acids. Catalyzes the reduction of trans-2-enoyl-CoAs of varying chain lengths from 6:1 to 16:1, having maximum activity with 10:1 CoA. Has no 2,4-dienoyl-CoA reductase activity.
  Evidence for the pathway: by similarity
Member: Very-long-chain enoyl-CoA reductase, gene Tecr, UniProt Q64232, EC 1.3.1.93
  a very-long-chain (2E)-enoyl-CoA + NADPH + H(+) => a very-long-chain 2,3-saturated fatty acyl-CoA + NADP(+) [RHEA:14473]
  (2E)-octadecenoyl-CoA + NADPH + H(+) => octadecanoyl-CoA + NADP(+) [RHEA:35351]
  (2E,7Z,10Z,13Z,16Z)-docosapentaenoyl-CoA + NADPH + H(+) => (7Z,10Z,13Z,16Z)-docosatetraenoyl-CoA + NADP(+) [RHEA:39331]
  (2E,7Z,10Z,13Z,16Z,19Z)-docosahexaenoyl-CoA + NADPH + H(+) => (7Z,10Z,13Z,16Z,19Z)-docosapentaenoyl-CoA + NADP(+) [RHEA:39467]
  (2E,8Z,11Z,14Z)-eicosatetraenoyl-CoA + NADPH + H(+) => (8Z,11Z,14Z)-eicosatrienoyl-CoA + NADP(+) [RHEA:39319]
  (2E)-hexadecenoyl-CoA + NADPH + H(+) => hexadecanoyl-CoA + NADP(+) [RHEA:36143]
  Location: Endoplasmic reticulum membrane; Multi-pass membrane protein
  Function: Involved in both the production of very long-chain fatty acids for sphingolipid synthesis and the degradation of the sphingosine moiety in sphingolipids through the sphingosine 1-phosphate metabolic pathway (By similarity). Catalyzes the last of the four reactions of the long-chain fatty acids elongation cycle (By similarity). This endoplasmic reticulum-bound enzymatic process, allows the addition of 2 carbons to the chain of long- and very long-chain fatty acids/VLCFAs per cycle (By similarity). This enzyme reduces the trans-2,3-enoyl-CoA fatty acid intermediate to an acyl-CoA that can be further elongated by entering a new cycle of elongation (By similarity). Thereby, it participates in the production of VLCFAs of different chain lengths that are involved in multiple biological processes as precursors of membrane lipids and lipid mediators (By similarity). Catalyzes the saturation step of the sphingosine 1-phosphate metabolic pathway, the conversion of trans-2-hexadecenoyl-CoA to palmitoyl-CoA (By similarity).
  Evidence for the pathway: by similarity
